Relations of Homo sapiens SIPA1L3 in Comparative Toxicogenomics Database, through Pathway Commons
Gene-to-gene relations here were derived automatically, often by joining two papers through a shared chemical. They need not mean that one gene acts on the other.

SIPA1L3 has its expression controlled by NOG [PMID 27188386].
SIPA1L3 is affected by 17beta-estradiol [PMID 23019147, 31614463]; 2-palmitoylglycerol [PMID 37199045]; Aflatoxin B2 alpha [PMID 30157460]; Arsenic [PMID 25304211]; CGP 52608 [PMID 28238834]; Delta(9)-tetrahydrocannabinol [PMID 29691375]; FR900359 [PMID 37730182]; Selenium [PMID 19244175]; Vitamin E [PMID 19244175]; aflatoxin B1 [PMID 21641981, 30157460]; all-trans-retinoic acid [PMID 33167477]; amiodarone [PMID 19774075]; aristolochic acid A [PMID 33212167]; atrazine [PMID 22378314, 25929836]; benzo[a]pyrene [PMID 19770486, 20064835, 26238291, 27901495, 30157460]; benzo[a]pyrene diol epoxide I [PMID 26238291]; benzo[e]pyrene [PMID 30157460]; bisphenol A [PMID 31601247]; cadmium atom [PMID 35301059]; caffeine [PMID 35688186]; cisplatin [PMID 27594783]; coumarin [PMID 35688186]; dicrotophos [PMID 28302478]; dorsomorphin [PMID 27188386]; doxorubicin [PMID 29803840].
SIPA1L3 is affected by lead(0) [PMID 28903495]; methapyrilene [PMID 30157460]; urethane [PMID 28818685]; valproic acid [PMID 23179753, 25979313, 26272509, 27188386, 29154799]; vanadyl sulfate [PMID 16330358].
SIPA1L3 is in a complex with RORA.